Category: Epilepsy, Atonic
Organism: Homo sapiens
Source: DisGeNet, disease

Members (4):
CACNB4, CHRNA7, JRK, SCN1A